Arginine ADP-riboxanation of CASP9 by by C.violaceum CopC that blocks CASP9 activity and intrinsic apoptosis (Human)
Organism: Homo sapiens, Chromobacterium violaceum ATCC 12472
Type: Gene Ontology causal activity model

Steps, upstream to downstream:
1. calmodulin binding, enabled by copC [PMID 35338844, PMID 35446120]
   input: CALM1 [PMID 35338844, PMID 35446120]
   occurs in: host cell cytoplasm [GO_REF:0000024]
   part of: symbiont-mediated perturbation of host programmed cell death [PMID 35338844, PMID 35446120]
   directly positively regulates (+) step 2 (copC ADP-riboxanase-[protein] activity) [PMID 35338844, PMID 35446120]

2. ADP-riboxanase-[protein] activity, enabled by copC [PMID 35338844, PMID 35446120]
   input: CASP9 [PMID 35338844, PMID 35446120]
   occurs in: host cell cytoplasm [GO_REF:0000024]
   part of: symbiont-mediated perturbation of host programmed cell death [PMID 35338844, PMID 35446120]
   directly negatively regulates (-) step 3 (CASP9 cysteine-type endopeptidase activity) [PMID 35338844, PMID 35446120]

3. cysteine-type endopeptidase activity, enabled by CASP9 [PMID 16916640]
   occurs in: cytosol [PMID 17167422]
   part of: intrinsic apoptotic signaling pathway [PMID 35446120]

Gene products: CALM1, CASP9, copC